MNXR185190: (E)-2-methylbutanal oxime monooxygenase

Reaction: (E)-2-methylpropanal oxime (MNXM1368666) + Reduced flavin (MNXM728242) + O2 (MNXM735438) = 2-hydroxy-2-methylpropanenitrile (MNXM2066) + Flavin (MNXM729101) + 2 H2O (WATER)
Not balanced or not checked.
Compounds:
- (E)-2-methylpropanal oxime (MNXM1368666; chebi:61143), C4H9NO, charge 0, SMILES CC(C)/C=N/O
- Reduced flavin (MNXM728242; seedM:cpd21035), C12H11N4O2*, charge 0, SMILES [*]N1C2=CC(C)=C(C)C=C2NC2C(=O)NC(=O)N=C21
- O2 (MNXM735438; chebi:15379), O2, charge 0, SMILES O=O
- 2-hydroxy-2-methylpropanenitrile (MNXM2066; chebi:15348), C4H7NO, charge 0, SMILES CC(C)(O)C#N
- Flavin (MNXM729101; seedM:cpd11630), C12H9N4O2*, charge 0, SMILES [*]N1C2=CC(C)=C(C)C=C2N=C2C(=O)NC(=O)N=C21
- H2O (WATER; mnx:WATER), H2O, charge 0, SMILES [H]O[H]
EC numbers: 1.14.14.41 ((E)-2-methylbutanal oxime monooxygenase)

The same reaction in each source database:
- ModelSEED rxn43497: O2 + Isobutyraldehyde oxime + Reduced flavin = 2 H2O + H+ + Acetone cyanhydrin + Flavin
